IMG1 (SGD:S000000642)
GO-CAM causal activity model. Organism: Saccharomyces cerevisiae S288C.

Annotated activities:
- IMG1 acts in mitochondrial translation [curator inference: PMID 12392552]
- IMG1 has structural constituent of ribosome [direct assay: PMID 12392552]
Other statements:
- IMG1 (located in mitochondrion) [high throughput direct assay: PMID 16823961]
- IMG1 (part of mitochondrial large ribosomal subunit) [direct assay: PMID 12392552]